# Moexipril Action Pathway (SMP0000151, PW000229)

Organism: Homo sapiens
Category: Metabolite Pathway / Drug Action

## Description
Moexipril (trade name: Univasc) belongs to the class of drugs known as angiotensin-converting enzyme (ACE) inhibitors and is used primarily to lower high blood pressure (hypertension). This drug can also be used in the treatment of congestive heart failure and type II diabetes. Moexipril is a prodrug which, following oral administration, undergoes biotransformation in vivo into its active form moexiprilat via cleavage of its ester group by the liver. Angiotensin-converting enzyme (ACE) is a component of the body's renin–angiotensin–aldosterone system (RAAS) and cleaves inactive angiotensin I into the active vasoconstrictor angiotensin II. ACE (or kininase II) also degrades the potent vasodilator bradykinin. Consequently, ACE inhibitors decrease angiotensin II concentrations and increase bradykinin concentrations resulting in blood vessel dilation and thereby lowering blood pressure.

## Proteins
Angiotensinogen (AGT, P01019); Angiotensin-converting enzyme (ACE, P12821); Renin (REN, P00797)

## Metabolites
Angiotensin I; Angiotensin II; Moexipril; Moexiprilat

## Reactions and transport
1. Transport: Angiotensin-converting enzyme (ACE) => Angiotensin-converting enzyme (ACE)
2. Transport: Angiotensinogen (AGT) => Angiotensinogen (AGT)
3. Angiotensinogen (AGT) => Unknown + Angiotensin I; catalyst: Renin (REN); EC 3.4.23.15
4. Angiotensin I => Angiotensin II; catalyst: Angiotensin-converting enzyme (ACE)
5. Transport: Renin (REN) => Renin (REN)
6. Moexipril => Moexiprilat
7. Transport: Moexiprilat => Moexiprilat

## Regulation
Inhibition (-): Angiotensin-converting enzyme (ACE); Moexiprilat; Moexipril inhibition of ACE

## Linked pathways
Moexipril inhibition of ACE

## References
PMID 15030263, PMID 1649623, PMID 10769174, PMID 10969042, PMID 6324167, PMID 3530608, PMID 6391881, PMID 6089875, PMID 2924688, PMID 1692023, PMID 29190205, PMID 23886814, PMID 24459521, PMID 19427492